Phosphatidylethanolamine biosynthesis in Paraburkholderia phymatum (strain DSM 17167 / CIP 108236 / LMG 21445 / STM815) (Burkholderia phymatum)

Class: Phospholipid metabolism

Sub-pathway: phosphatidylethanolamine from CDP-diacylglycerol
Step 2 of 2: Phosphatidylserine decarboxylase proenzyme, gene psd (Bphy_2019), UniProt B2JDN8, EC 4.1.1.65
  a 1,2-diacyl-sn-glycero-3-phospho-L-serine + H(+) = a 1,2-diacyl-sn-glycero-3-phosphoethanolamine + CO2 [RHEA:20828]
  Cofactors: pyruvate
  Location: Cell membrane; Peripheral membrane protein
  Function: Catalyzes the formation of phosphatidylethanolamine (PtdEtn) from phosphatidylserine (PtdSer).
  Evidence for the pathway: by sequence model
